Pathway: glycogen biosynthesis
Organism: Pseudoalteromonas atlantica (strain T6c / ATCC BAA-1087)

Class: Glycan biosynthesis

Member: 1,4-alpha-glucan branching enzyme GlgB, gene glgB (Patl_1636), UniProt Q15VD0, EC 2.4.1.18
  Transfers a segment of a (1->4)-alpha-D-glucan chain to a primary hydroxy group in a similar glucan chain.
  Function: Catalyzes the formation of the alpha-1,6-glucosidic linkages in glycogen by scission of a 1,4-alpha-linked oligosaccharide from growing alpha-1,4-glucan chains and the subsequent attachment of the oligosaccharide to the alpha-1,6 position.
  Evidence for the pathway: by sequence model
Member: Glucose-1-phosphate adenylyltransferase 1, gene glgC1 (Patl_2084), UniProt Q15U36, EC 2.7.7.27
  alpha-D-glucose 1-phosphate + ATP + H(+) = ADP-alpha-D-glucose + diphosphate [RHEA:12120]
  Function: Involved in the biosynthesis of ADP-glucose, a building block required for the elongation reactions to produce glycogen. Catalyzes the reaction between ATP and alpha-D-glucose 1-phosphate (G1P) to produce pyrophosphate and ADP-Glc.
  Evidence for the pathway: by sequence model
Member: Glucose-1-phosphate adenylyltransferase 2, gene glgC2 (Patl_2932), UniProt Q15RP8, EC 2.7.7.27
  alpha-D-glucose 1-phosphate + ATP + H(+) = ADP-alpha-D-glucose + diphosphate [RHEA:12120]
  Function: Involved in the biosynthesis of ADP-glucose, a building block required for the elongation reactions to produce glycogen. Catalyzes the reaction between ATP and alpha-D-glucose 1-phosphate (G1P) to produce pyrophosphate and ADP-Glc.
  Evidence for the pathway: by sequence model
